A mathematical model

Component strain_control
  values: NO_on = 0, pH_on = 0, SAC_on = 0
Component cell_geom
  values: V_myo = 2.584e-05 mm3, V_SR = 2.098e-06 mm3, N = 75000, A_cap = 0.01534 mm2
  rho = A_cap / V_myo
Component membrane
  values: V = -80.5561 mV, R = 8314.5 millijoule per mole kelvin, T = 295 kelvin, F = 96487 coulomb per mole, CmF = 0.0001 uF
  Cm = CmF / A_cap
  d(V)/dtime = (-(I_H + I_Cl + i_Na + I_CaL + i_t + i_ss + i_f + i_K1 + I_Cab + I_SAC_Na + i_B_K + i_B_Na + I_Ko + I_SAC_K + i_NaK + I_NaCa + I_pCa + i_Stim)) / Cm
Component I_stimulus
  values: stim_period = 1000 ms, stim_duration = 10 ms, stim_amplitude = -0.0006 uA
  i_Stim = {stim_amplitude / A_cap if time - floor(time / stim_period) * stim_period >= 0 and time - floor(time / stim_period) * stim_period <= stim_duration; otherwise 0}
Component SAC_current
  values: g_SAC = 4.1333e-07 mS, E_R = -10 mV
  gamma_SLSAC = {(ExtensionRatio - 1) * 10 if SAC_on = 1; otherwise 0}
  r = (-(E_R + 85)) / (E_R - 65)
  I_SAC_Na = g_SAC * gamma_SLSAC * (V - E_Na) / A_cap * r
  I_SAC_K = g_SAC * gamma_SLSAC * (V - E_K) / A_cap
  I_SAC = I_SAC_K + I_SAC_Na
Component KSA_current
  values: g_Ko = 1.2e-06 mS
  gamma_SLKO = {0.7 + (ExtensionRatio - 1) * 3 if SAC_on = 1; otherwise 0.7}
  I_Ko = g_Ko / (1 + exp((-(10 + V)) / 45)) * (V - E_K) * gamma_SLKO / A_cap
Component sodium_current
  values: g_Na = 0.0008 mS
  g_Na_endo = 1.33 * g_Na
  E_Na = R * T / F * ln(Na_o / Na_i)
  i_Na = g_Na_endo * m^3 * h * j * (V - E_Na) / A_cap
Component sodium_current_m_gate
  values: m = 0.00419284
  m_infinity = 1 / (1 + exp((V + 45) / (-6.5)))
  tau_m = 1.36 / (0.32 * (V + 47.13) / (1 - exp((-0.1) * (V + 47.13))) + 0.08 * exp((-V) / 11))
  d(m)/dtime = (m_infinity - m) / tau_m
Component sodium_current_h_gate
  values: h = 0.675648
  h_infinity = 1 / (1 + exp((V + 76.1) / 6.07))
  tau_h = {0.4537 * (1 + exp((-(V + 10.66)) / 11.1)) if V >= -40; otherwise 3.49 / (0.135 * exp((-(V + 80)) / 6.8) + 3.56 * exp(0.079 * V) + 310000 * exp(0.35 * V))}
  d(h)/dtime = (h_infinity - h) / tau_h
Component sodium_current_j_gate
  values: j = 0.675295
  j_infinity = 1 / (1 + exp((V + 76.1) / 6.07))
  tau_j = {11.63 * (1 + exp((-0.1) * (V + 32))) / exp((-2.535e-07) * V) if V >= -40; otherwise 3.49 / ((V + 37.78) / (1 + exp(0.311 * (V + 79.23))) * ((-127140) * exp(0.2444 * V) - 3.474e-05 * exp((-0.04391) * V)) + 0.1212 * exp((-0.01052) * V) / (1 + exp((-0.1378) * (V + 40.14))))}
  d(j)/dtime = (j_infinity - j) / tau_j
Component Ca_independent_transient_outward_K_current
  values: g_t = 3.5e-05 mS, a_endo = 0.583, b_endo = 0.417
  g_t_endo = 0.4647 * g_t
  E_K = R * T / F * ln(K_o / K_i)
  i_t = g_t_endo * r * (a_endo * s + b_endo * s_slow) * (V - E_K) / A_cap
Component Ca_independent_transient_outward_K_current_r_gate
  values: r = 0.00218107
  r_infinity = 1 / (1 + exp((V + 10.6) / (-11.42)))
  tau_r = 1000 / (45.16 * exp(0.03577 * (V + 50)) + 98.9 * exp((-0.1) * (V + 38)))
  d(r)/dtime = (r_infinity - r) / tau_r
Component Ca_independent_transient_outward_K_current_s_gate
  values: s = 0.922574
  s_infinity = 1 / (1 + exp((V + 45.3) / 6.8841))
  tau_s_endo = 550 * exp(-((V + 70) / 25)^2) + 49
  d(s)/dtime = (s_infinity - s) / tau_s_endo
Component Ca_independent_transient_outward_K_current_s_slow_gate
  values: s_slow = 0.530207
  s_slow_infinity = 1 / (1 + exp((V + 45.3) / 6.8841))
  tau_s_slow_endo = 3300 * exp(-((V + 70) / 30)^2) + 49
  d(s_slow)/dtime = (s_slow_infinity - s_slow) / tau_s_slow_endo
Component steady_state_outward_K_current
  values: g_ss = 7e-06 mS
  i_ss = g_ss * r_ss * s_ss * (V - E_K) / A_cap
Component steady_state_outward_K_current_r_ss_gate
  values: r_ss = 0.00289375
  r_ss_infinity = 1 / (1 + exp((V + 11.5) / (-11.82)))
  tau_r_ss = 10000 / (45.16 * exp(0.03577 * (V + 50)) + 98.9 * exp((-0.1) * (V + 38)))
  d(r_ss)/dtime = (r_ss_infinity - r_ss) / tau_r_ss
Component steady_state_outward_K_current_s_ss_gate
  values: s_ss = 0.308573
  s_ss_infinity = 1 / (1 + exp((V + 87.5) / 10.3))
  tau_s_ss = 2100
  d(s_ss)/dtime = (s_ss_infinity - s_ss) / tau_s_ss
Component inward_rectifier
  values: g_K1 = 2.4e-05 mS
  i_K1 = ((0.048 / (exp((V + 37) / 25) + exp((V + 37) / (-25))) + 0.01) * 0.001 / (1 + exp((V - (E_K + 76.77)) / (-17))) + g_K1 * (V - (E_K + 1.73)) / ((1 + exp(1.613 * F * (V - (E_K + 1.73)) / (R * T))) * (1 + exp((K_o - 0.9988) / (-0.124))))) / A_cap
Component hyperpolarisation_activated_current
  values: g_f = 1.45e-06 mS, f_Na = 0.2
  f_K = 1 - f_Na
  i_f_Na = g_f * y * f_Na * (V - E_Na) / A_cap
  i_f_K = g_f * y * f_K * (V - E_K) / A_cap
  i_f = i_f_Na + i_f_K
Component hyperpolarisation_activated_current_y_gate
  values: y = 0.00331727
  y_infinity = 1 / (1 + exp((V + 138.6) / 10.48))
  tau_y = 1000 / (0.11885 * exp((V + 80) / 28.37) + 0.5623 * exp((V + 80) / (-14.19)))
  d(y)/dtime = (y_infinity - y) / tau_y
Component background_currents
  values: g_B_Na = 8.015e-08 mS, g_B_K = 1.38e-07 mS, scale_Na = 0, scale_K = 0
  i_B_Na = scale_Na * g_B_Na * (V - E_Na) / A_cap
  i_B_K = scale_K * g_B_K * (V - E_K) / A_cap
Component sodium_potassium_pump
  values: i_NaK_max = 9.5e-05 uA, K_m_K = 1.5 mM, K_m_Na = 10 mM
  p_nai = 1 / (1 + (K_m_Na / Na_i)^4)
  sigma = (exp(Na_o / 67.3) - 1) / 7
  p_v = 1 / (1 + 0.1245 * exp((-0.1) * V * F / (R * T)) + 0.0365 * sigma * exp((-V) * F / (R * T)))
  i_NaK = i_NaK_max / A_cap * p_v * K_o / (K_o + K_m_K) * p_nai
Component J_CO2
  values: Pco2 = 5.8e-05 mm per ms
  jco2 = V_myo * rho * Pco2 * (CO2e - CO2i)
Component comp_v_nhe_exchanger
  values: KA = 21.4935 mM, KB = 1.77949e-07 mM, kp1 = 0.511561 per ms, km1 = 0.140693 per ms, kp2 = 0.001698 per ms, K_Hi = 0.000416869 mM, n_Hi = 2, Q_10Scaler = 0.35
  gamma_NHE = {1 - 2.804 * (ExtensionRatio - 1) if pH_on = 1; otherwise 1}
  K_Hs = K_Hi * gamma_NHE
  km2 = kp1 * kp2 / km1
  Be = 10^(-pH_e) * 1000
  Bi = 10^(-pH_i) * 1000
  ap1 = KB * Ae * kp1 / (KA * KB + KB * Ae + Ae * Be + KA * Be)
  am1 = KB * Ai * km1 / (KA * KB + KB * Ai + Ai * Bi + KA * Bi)
  ap2 = KA * Bi * kp2 / (KA * KB + KB * Ai + Ai * Bi + KA * Bi)
  am2 = KA * Be * km2 / (KA * KB + KB * Ae + Ae * Be + KA * Be)
  reg = Bi^n_Hi / (Bi^n_Hi + K_Hs^n_Hi)
  flux_nhe = reg * (ap1 * ap2 - am1 * am2) / (ap1 + ap2 + am1 + am2)
  v_nhe = flux_nhe * V_myo * Q_10Scaler
Component comp_v_che_exchanger
  values: K_Cl = 17970.4 mM, K_OH = 0.0008907 mM, kp1 = 14975.6 per min, km1 = 257.4 per min, kp2 = 4084.9 per min, Q_10Scaler = 0.35
  km2 = kp2 * km1 / kp1
  OHe = 1000 * 10^(-14 + pH_e)
  OHi = 1000 * 10^(-14 + pH_i)
  a = 1 + K_OH / OHe + K_OH * Cle / (OHe * K_Cl)
  b = 1 + K_Cl / Cle + K_Cl * OHe / (Cle * K_OH)
  c = 1 + K_Cl / Cli + K_Cl * OHi / (Cli * K_OH)
  d = 1 + K_OH / OHi + K_OH * Cli / (OHi * K_Cl)
  s1 = 1 / (a + d * (kp1 + kp2 * a / b) / (km1 + km2 * d / c))
  s6 = 1 / (d + a * (km1 + km2 * d / c) / (kp1 + kp2 * a / b))
  v_che = V_myo * (km1 * s6 - kp1 * s1) / (60 * 1000) * Q_10Scaler
Component comp_v_nbc
  values: K_Na = 4866.11 mM, K_HCO3 = 0.008017 mM, kp1 = 4677 per min, km1 = 777.92 per min, kp2 = 6.656 per min, K_Hi = 0.000183 mM, n_Hi = 2.91, K_He = 6.53e-05 mM, n_He = 2.18, Q_10Scaler = 0.35
  km2 = kp2 * km1 / kp1
  a = 1 + Nae / K_Na + Nae * HCO3e / (K_Na * K_HCO3)
  b = 1 + K_HCO3 / HCO3e + K_Na * K_HCO3 / (HCO3e * Nae)
  c = 1 + K_HCO3 / HCO3i + K_Na * K_HCO3 / (HCO3i * Nai)
  d = 1 + Nai / K_Na + Nai * HCO3i / (K_Na * K_HCO3)
  He = 1000 * 10^(-pH_e)
  Hi = 1000 * 10^(-pH_i)
  s1 = 1 / (a + d * (kp1 + kp2 * a / b) / (km1 + km2 * d / c))
  s6 = 1 / (d + a * (km1 + km2 * d / c) / (kp1 + kp2 * a / b))
  reg = Hi^n_Hi / (Hi^n_Hi + K_Hi^n_Hi) * (1 - He^n_He / (He^n_He + K_He^n_He))
  v_nbc = V_myo * reg * (km1 * s6 - kp1 * s1) / (60 * 1000) * Q_10Scaler
Component comp_v_ae
  values: K_Cl = 983.5 mM, K_HCO3 = 110.64 mM, kp1 = 20789.9 per min, km1 = 21118.2 per min, kp2 = 21256.5 per min, K_Hi = 2.67e-05 mM, n_Hi = 5.11, K_He = 0.000312 mM, n_He = 1.44, Q_10Scaler = 0.35
  gamma_AE = {1 + 2.5 * (ExtensionRatio - 1) if pH_on = 1; otherwise 1}
  K_Hs = K_Hi * gamma_AE
  km2 = kp2 * km1 / kp1
  He = 1000 * 10^(-pH_e)
  Hi = 1000 * 10^(-pH_i)
  a = 1 + K_HCO3 / HCO3e + K_HCO3 * Cle / (HCO3e * K_Cl)
  b = 1 + K_Cl / Cle + K_Cl * HCO3e / (Cle * K_HCO3)
  c = 1 + K_Cl / Cli + K_Cl * HCO3i / (Cli * K_HCO3)
  d = 1 + K_HCO3 / HCO3i + K_HCO3 * Cli / (HCO3i * K_Cl)
  s1 = 1 / (a + d * (kp1 + kp2 * a / b) / (km1 + km2 * d / c))
  s6 = 1 / (d + a * (km1 + km2 * d / c) / (kp1 + kp2 * a / b))
  reg = K_Hs^n_Hi / (Hi^n_Hi + K_Hs^n_Hi) * He^n_He / (He^n_He + K_He^n_He)
  v_ae = V_myo * reg * (km1 * s6 - kp1 * s1) / (60 * 1000) * Q_10Scaler
Component intracellular_ion_concentrations
  values: Na_i = 10.9735 mM, K_i = 142.021 mM, HCO3i = 15.1429 mM, CO2i = 1.23611 mM, PP_co2e = 0.05, CO_2sol = 0.03253, P_atm = 760, kf_co2hyd = 0.000365 per ms, kr_co2hyd = 0.481 per mM per ms, pH_i = 7.20905, pH_e = 7.4, Cli = 16.2286 mM, Cle = 126 mM, pKa_ib1 = 6.40013, ib1 = 31.2044 mM, pKa_ib2 = 7.48049, ib2 = 6.84514 mM, pH_scale = 1, g_Cl = 2e-05 mM per ms, g_H = 4e-06 mM per ms, J_CO2 = 0 mM per ms
  E_Cl = R * T / F * ln(Cli / Cle)
  I_Cl = g_Cl * (V - E_Cl)
  H_o = 1000 * 10^(-pH_e)
  H_i = 1000 * 10^(-pH_i)
  E_H = R * T / F * ln(H_o / H_i)
  I_H = g_H * (V - E_H)
  K_Nak = i_NaK * (-2) * A_cap / (V_myo * F)
  K_flux = (-(I_SAC_K + i_ss + I_Ko + i_t + i_K1 + i_f_K + i_NaK * (-2) + i_B_K)) * A_cap / (V_myo * F)
  nai_flux = (-(i_B_Na + I_SAC_Na + i_Na + I_NaCa * 3 + i_NaK * 3 + i_f_Na)) * A_cap / (V_myo * F)
  nai_total = nai_flux + nai_NHE + nai_NBC
  nai_NHE = v_nhe / V_myo
  nai_NBC = v_nbc / V_myo
  nai_Nak = i_NaK * 3 * A_cap / (V_myo * F)
  nai_NaCa = I_NaCa * 3 * A_cap / (V_myo * F)
  nai_na = i_Na * A_cap / (V_myo * F)
  nai_bg = i_f_Na * A_cap / (V_myo * F)
  beta_intr = ln(10) * (10^(-pH_i) + 10^(pH_i + pKa_ib1) * ib1 / (10^pH_i + 10^pKa_ib1)^2 + 10^(pH_i + pKa_ib2) * ib2 / (10^pH_i + 10^pKa_ib2)^2)
  CO2e = PP_co2e * CO_2sol * P_atm
  HCO3e = kf_co2hyd / kr_co2hyd * CO2e / (10^(-pH_e) * 1000)
  v_co2hyd = (V_myo + V_SR) * (kf_co2hyd * CO2i - kr_co2hyd * HCO3i * 10^(-pH_i) * 1000)
  d(HCO3i)/dtime = v_co2hyd / (V_myo + V_SR) + (v_nbc - v_ae) / V_myo
  d(CO2i)/dtime = jco2 / V_myo - v_co2hyd / (V_myo + V_SR) + J_CO2
  d(pH_i)/dtime = 1 / (-beta_intr) * ((-v_nhe + v_che) / V_myo + v_co2hyd / (V_myo + V_SR) - I_H * A_cap / (V_myo * F))
  d(Na_i)/dtime = (-(i_B_Na + I_SAC_Na + i_Na + I_NaCa * 3 + i_NaK * 3 + i_f_Na)) * A_cap / (V_myo * F) + (v_nhe + v_nbc) / V_myo
  d(K_i)/dtime = (-(i_Stim + I_SAC_K + i_ss + I_Ko + i_t + i_K1 + i_f_K - 2 * i_NaK + i_B_K)) * A_cap / (V_myo * F)
  d(Cli)/dtime = I_Cl * A_cap / (V_myo * F) + pH_scale * (v_che + v_ae) / V_myo
Component standard_ionic_concentrations
  values: Na_o = 140 mM, Ca_o = 2 mM, K_o = 5.4 mM
Component SL_pump
  values: g_pCa = 3.5e-06 mM per ms, K_mpCa = 0.0005 mM
  I_pCa = g_pCa * Ca_i / (K_mpCa + Ca_i) * 2 * V_myo * F / A_cap
Component Cab
  values: g_Cab = 2.4216e-08 mM per ms
  E_Ca = log10(Ca_e / Ca_i) / delta
  I_Cab = g_Cab * (V - E_Ca) * 2 * V_myo * F / A_cap
Component I_Ca_L
  I_CaL = (-J_LC) * 2 * V_myo * F / A_cap
Component NCX
  values: K_mNa = 87.5 mM, K_mCa = 1.38 mM, eta = 0.35, k_sat = 0.1, g_NCX = 0.0385 mM per ms
  edv = exp(delta * 0.5 * V * eta)
  edv2 = exp(delta * 0.5 * V * (eta - 1))
  Nai3 = Na_i^3
  Nae3 = Na_e^3
  I_NaCa = g_NCX / ((Nae3 + K_mNa^3) * (Ca_e + K_mCa)) * (edv * Nai3 * Ca_e - edv2 * Nae3 * Ca_i) / (1 + k_sat * edv2) * V_myo * F / A_cap
Component SERCA
  values: g_SERCA = 0.00045 mM per ms, K_SERCA = 0.0005 mM
  I_SERCA = g_SERCA * Ca_i^2 / (K_SERCA^2 + Ca_i^2)
Component ionic_concentrations
  values: Ca_i = 8.60587e-05 mM, Ca_SR = 0.843734 mM, TRPN = 0.0670845 mM, B_CMDN = 0.05 mM, K_CMDN = 0.00238 mM, g_SRl = 5.2e-06 per ms
  Ca_b = B_TRPN - TRPN
  J_SR = -J_RY + I_SERCA - g_SRl * (Ca_SR - Ca_i)
  d(Ca_SR)/dtime = V_myo / V_SR * J_SR
  d(Ca_i)/dtime = 1 / (1 + B_CMDN * K_CMDN / ((Ca_i + K_CMDN) * (Ca_i + K_CMDN))) * (J_TPRN - J_SR + (2 * I_NaCa - I_pCa - I_Cab - I_CaL) * A_cap / (2 * V_myo * F))
  d(TRPN)/dtime = J_TPRN
Component Ca_conductances
  values: g_D = 6.5e-11 mm3 per ms, J_R = 2e-11 mm3 per ms, J_L = 9.13e-13 mm3 per ms
Component Ca_voltage
  values: delta = 0.075 per mV, V_L0 = -2 mV, delta_VL = 7 mV
  dV = delta * V
  expmdV = exp(-dV)
  expVL = exp((V - V_L0) / delta_VL)
Component C_ij
  C_cc = Ca_i
  C_co = (Ca_i + J_R / g_D * Ca_SR) / (1 + J_R / g_D)
  C_oc = {(Ca_i + J_L / g_D * Ca_e * dV * expmdV / (1 - expmdV)) / (1 + J_L / g_D * dV / (1 - expmdV)) if abs(dV) > 1e-09; otherwise (Ca_i + J_L / g_D * Ca_e) / (1 + J_L / g_D)}
  C_oo = {(Ca_i + J_R / g_D * Ca_SR + J_L / g_D * Ca_e * dV * expmdV / (1 - expmdV)) / (1 + J_R / g_D + J_L / g_D * dV / (1 - expmdV)) if abs(dV) > 1e-09; otherwise (Ca_i + J_R / g_D * Ca_SR + J_L / g_D * Ca_e) / (1 + J_R / g_D + J_L / g_D)}
Component J_ij
  J_Rco = J_R * (Ca_SR - Ca_i) / (1 + J_R / g_D)
  J_Roo = {J_R * (Ca_SR - Ca_i + J_L / g_D * dV / (1 - expmdV) * (Ca_SR - Ca_e * expmdV)) / (1 + J_R / g_D + J_L / g_D * dV / (1 - expmdV)) if abs(dV) > 1e-05; otherwise J_R * (Ca_SR - Ca_i + J_L / g_D * 1e-05 / (1 - exp(-1e-05)) * (Ca_SR - Ca_e * exp(-1e-05))) / (1 + J_R / g_D + J_L / g_D * 1e-05 / (1 - exp(-1e-05)))}
  J_Loc = {J_L * dV / (1 - expmdV) * (Ca_e * expmdV - Ca_i) / (1 + J_L / g_D * dV / (1 - expmdV)) if abs(dV) > 1e-05; otherwise J_L * 1e-05 / (1 - exp(-1e-05)) * (Ca_e * exp(-1e-05) - Ca_i) / (1 + J_L / g_D * 1e-05 / (1 - exp(-1e-05)))}
  J_Loo = {J_L * dV / (1 - expmdV) * (Ca_e * expmdV - Ca_i + J_R / g_D * (Ca_e * expmdV - Ca_SR)) / (1 + J_R / g_D + J_L / g_D * dV / (1 - expmdV)) if abs(dV) > 1e-05; otherwise J_L * 1e-05 / (1 - exp(-1e-05)) * (Ca_e * exp(-1e-05) - Ca_i + J_R / g_D * (Ca_e * exp(-1e-05) - Ca_SR)) / (1 + J_R / g_D + J_L / g_D * 1e-05 / (1 - exp(-1e-05)))}
Component Ca_tau
  values: t_L = 1 ms
  t_R = 1.17 * t_L
Component epsilon
  values: a = 0.0625, b = 14, tau_L = 650 ms, K_L = 0.00022 mM
  epsilon_pco = 1 / tau_L * C_co / K_L * (expVL + a) / (expVL + 1)
  epsilon_pcc = 1 / tau_L * Ca_i / K_L * (expVL + a) / (expVL + 1)
  epsilon_m = 1 / tau_L * b * (expVL + a) / (b * expVL + a)
Component alpha
  values: phi_L = 2.35
  alpha_p = expVL / (t_L * (expVL + 1))
  alpha_m = phi_L / t_L
Component RyR_param
  values: phi_R_base = 0.05, tau_R = 2.43 ms, theta_R = 0.012, K_RyR = 0.041 mM
  gamma_NO = {1 + 22.41 * (ExtensionRatio - 1) if NO_on = 1; otherwise 1}
  phi_R = phi_R_base * gamma_NO
Component beta
  beta_poc = 1 / t_R * C_oc^2 / (C_oc^2 + K_RyR^2)
  beta_pcc = 1 / t_R * Ca_i^2 / (Ca_i^2 + K_RyR^2)
  beta_m = phi_R / t_R
Component mu_ij
  values: c = 0.01, d = 100
  mu_poc = 1 / tau_R * (C_oc^2 + c * K_RyR^2) / (C_oc^2 + K_RyR^2)
  mu_pcc = 1 / tau_R * (Ca_i^2 + c * K_RyR^2) / (Ca_i^2 + K_RyR^2)
  mu_moc = theta_R / tau_R * d * (C_oc^2 + c * K_RyR^2) / (d * C_oc^2 + c * K_RyR^2)
  mu_mcc = theta_R / tau_R * d * (Ca_i^2 + c * K_RyR^2) / (d * Ca_i^2 + c * K_RyR^2)
Component y_ij
  denom = (alpha_p + alpha_m) * ((beta_m + beta_poc + alpha_m) * (beta_m + beta_pcc) + alpha_p * (beta_m + beta_poc))
  y_oc = alpha_p * beta_m * (alpha_p + alpha_m + beta_m + beta_pcc) / denom
  y_co = alpha_m * (beta_pcc * (alpha_m + beta_m + beta_poc) + beta_poc * alpha_p) / denom
  y_oo = alpha_p * (beta_poc * (alpha_p + beta_m + beta_pcc) + beta_pcc * alpha_m) / denom
  y_cc = alpha_m * beta_m * (alpha_m + alpha_p + beta_m + beta_poc) / denom
Component r_i
  r_1 = y_oc * mu_poc + y_cc * mu_pcc
  r_2 = (alpha_p * mu_moc + alpha_m * mu_mcc) / (alpha_p + alpha_m)
  r_3 = beta_m * mu_pcc / (beta_m + beta_pcc)
  r_4 = mu_mcc
  r_5 = y_co * epsilon_pco + y_cc * epsilon_pcc
  r_6 = epsilon_m
  r_7 = alpha_m * epsilon_pcc / (alpha_p + alpha_m)
  r_8 = epsilon_m
Component z_i
  values: z_1 = 0.988955, z_2 = 0.00860687, z_3 = 0.00241693
  z_4 = 1 - z_1 - z_2 - z_3
  d(z_1)/dtime = (-(r_1 + r_5)) * z_1 + r_2 * z_2 + r_6 * z_3
  d(z_2)/dtime = r_1 * z_1 - (r_2 + r_7) * z_2 + r_8 * z_4
  d(z_3)/dtime = r_5 * z_1 - (r_6 + r_3) * z_3 + r_4 * z_4
Component J_values
  J_R1 = y_oo * J_Roo + J_Rco * y_co
  J_R3 = J_Rco * beta_pcc / (beta_m + beta_pcc)
  J_L1 = J_Loo * y_oo + J_Loc * y_oc
  J_L2 = J_Loc * alpha_p / (alpha_p + alpha_m)
Component L_flux
  J_LC = (z_1 * J_L1 + z_2 * J_L2) * N / V_myo
Component R_flux
  J_RY = (z_1 * J_R1 + z_3 * J_R3) * N / V_myo
Component troponin
  values: B_TRPN = 0.07 mM, k_on = 100 per mM per ms, k_off = 0.2 per ms, gamma_trpn = 2, TRPN_tot = 0.07 mM
  betaCab = {k_off * (1 - Tension / (gamma_trpn * T_ref)) if 1 - Tension / (gamma_trpn * T_ref) > 0.1; otherwise k_off * 0.1}
  J_TPRN = (B_TRPN - TRPN) * betaCab - Ca_i * TRPN * k_on
Component Myofilaments
  values: ExtensionRatio = 1
  lambda_prev = ExtensionRatio
  dExtensionRatiodt = 0
  lamda = {ExtensionRatio if ExtensionRatio > 0.8 and ExtensionRatio <= 1.15; 1.15 if ExtensionRatio > 1.15; otherwise 0.8}
Component tropomyosin
  values: z = 0.017519, alpha_0 = 0.008 per ms, alpha_r1 = 0.002 per ms, alpha_r2 = 0.00175 per ms, n_Rel = 3, K_z = 0.15, n_Hill = 3, Ca_50ref = 0.00105 mM, z_p = 0.85, beta_1 = -4
  K_2 = alpha_r2 * z_p^n_Rel / (z_p^n_Rel + K_z^n_Rel) * (1 - n_Rel * K_z^n_Rel / (z_p^n_Rel + K_z^n_Rel))
  K_1 = alpha_r2 * z_p^(n_Rel - 1) * n_Rel * K_z^n_Rel / (z_p^n_Rel + K_z^n_Rel)^2
  z_max = (alpha_0 / (Ca_TRPN_50 / TRPN_tot)^n_Hill - K_2) / (alpha_r1 + K_1 + alpha_0 / (Ca_TRPN_50 / TRPN_tot)^n_Hill)
  Ca_50 = Ca_50ref * (1 + beta_1 * (lamda - 1))
  Ca_TRPN_50 = Ca_50 * TRPN_tot / (Ca_50 + k_off / k_on * (1 - (1 + beta_0 * (lamda - 1)) * 0.5 / gamma_trpn))
  alpha_Tm = alpha_0 * (Ca_b / Ca_TRPN_50)^n_Hill
  beta_Tm = alpha_r1 + alpha_r2 * z^(n_Rel - 1) / (z^n_Rel + K_z^n_Rel)
  d(z)/dtime = alpha_Tm * (1 - z) - beta_Tm * z
Component filament_overlap
  values: beta_0 = 4.9
  overlap = 1 + beta_0 * (lamda - 1)
Component length_independent_tension
  values: T_ref = 56.2 N per mm2
  T_Base = T_ref * z / z_max
Component isometric_tension
  T_0 = T_Base * overlap
Component Cross_Bridges
  values: a = 0.35, Q_1 = 0, Q_2 = 0, Q_3 = 0, A_1 = -29, A_2 = 138, A_3 = 129, alpha_1 = 0.03, alpha_2 = 0.13, alpha_3 = 0.625
  Q = Q_1 + Q_2 + Q_3
  Tension = {T_0 * (a * Q + 1) / (1 - Q) if Q < 0; otherwise T_0 * (1 + (a + 2) * Q) / (1 + Q)}
  d(Q_1)/dtime = A_1 * dExtensionRatiodt - alpha_1 * Q_1
  d(Q_2)/dtime = A_2 * dExtensionRatiodt - alpha_2 * Q_2
  d(Q_3)/dtime = A_3 * dExtensionRatiodt - alpha_3 * Q_3

This is Model Status (CellML model, repository ModelEngineering/ExplorerSB).

Publication: PMID 17369410

This model is known to run in both OpenCell and COR to reproduce the output shown in the publication.
ABSTRACT: We developed a model of the rat ventricular myocyte at room temperature to predict the relative effects of different mechanisms on the cause of the slow increase in force in response to a step change in muscle length. We performed simulations in the presence of stretch-dependent increases in flux through the Na+-H+ exchanger (NHE) and chloride-bicarbonate exchanger (AE), stretch-activated channels (SAC), and the stretch-dependent nitric oxide (NO) induced increased open probability of the ryanodine receptors to estimate the capacity of each mechanism to produce the slow force response (SFR). Inclusion of stretch-dependent NHE & AE, SACs, and stretch-dependent NO effects caused an increase in tension following 15 min of stretch of 0.87%, 32%, and 0%, respectively. Comparing [Ca2+]i dynamics before and after stretch in the presence of combinations of the three stretch-dependent elements, which produced significant SFR values (>20%), showed that the inclusion of stretch-dependent NO effects produced [Ca2+]i transients, which were not consistent with experimental results. Further simulations showed that in the presence of SACs and the absence of stretch-dependent NHE & AE inhibition of NHE attenuated the SFR, such that reduced SFR in the presence of NHE blockers does not indicate a stretch dependence of NHE. Rather, a functioning NHE is responsible for a portion of the SFR. Based on our simulations we estimate that in rat cardiac myocytes at room temperature SACs play a significant role in producing the SFR, potentially in the presence of stretch-dependent NHE & AE and that NO effects, if any, must involve more mechanisms than just increasing the open probability of ryanodine receptors.
The complete original publication reference is cited below:
A mathematical model of the slow force response to stretch in rat ventricular myocytes, Steven Niederer, Nicholas Smith, 2007. Biophysical Journal, 92 (11) 4030-4044, PubMed ID: 17369410